MNXR149406: reaction in the MetaNetX namespace

Reaction: S-adenosyl-L-homocysteine (MNXM1102167) + ajmaline (MNXM1105863) = S-adenosyl-L-methionine (MNXM1363767) + Norajmaline (MNXM733799)
Mass and charge balanced.
EC numbers: 2.1.1.-

The same reaction in each source database:
- KEGG R05881: Norajmaline + S-Adenosyl-L-methionine <=> Ajmaline + S-Adenosyl-L-homocysteine
